GSTM1 (glutathione S-transferase mu 1)
Signalling relations curated in SPIKE. Organism: Homo sapiens.

- Member of: Cytosolic GST [cytosol] (family)
- Interacts with: GRB2 (Y2H) [PMID 17145710]